Curated chemical-gene interactions, Comparative Toxicogenomics Database
Organism: Homo sapiens

The compound results in increased activity of protein:
- CASP3, CASP7, CASP9 (PMID 10996300)

Interactions in context:
- benzyloxycarbonyl-valyl-alanyl-aspartic acid analog inhibits the reaction [the compound results in increased activity of CASP3 protein] (PMID 10996300)
- benzyloxycarbonyl-valyl-alanyl-aspartic acid analog inhibits the reaction [the compound results in increased activity of CASP7 protein] (PMID 10996300)
- benzyloxycarbonyl-valyl-alanyl-aspartic acid analog inhibits the reaction [the compound results in increased activity of CASP9 protein] (PMID 10996300)

Effects on cell and tissue processes:
- benzyloxycarbonyl-valyl-alanyl-aspartic acid analog inhibits the reaction [the compound results in increased apoptotic process], in HL-60 Cells (PMID 10996300)
- the compound results in increased apoptotic process, in HL-60 Cells (PMID 10996300)
- benzyloxycarbonyl-valyl-alanyl-aspartic acid analog inhibits the reaction [the compound results in increased nucleic acid phosphodiester bond hydrolysis], in HL-60 Cells (PMID 10996300)
- the compound results in increased nucleic acid phosphodiester bond hydrolysis, in HL-60 Cells (PMID 10996300)

Compound: NCQ 344 (MeSH C112341)
